Reaction: H2O + D-Methylphenidate <-> Methanol + Ritalinic acid (SABIO-RK)
MetaNetX Reaction: MNXR131028

Homo sapiens: carboxylesterase (EC 3.1.1.1), CES1 (P23141). Source: Methylphenidate is stereoselectively hydrolyzed by human carboxylesterase CES1A1 (PMID 15082749).
  - H2O + D-Methylphenidate => Ritalinic acid + Methanol; tissue liver; rate law Michaelis-Menten; pH 7, 25 °C; kcat 0.003167 ± 0.0001667 s^-1, Vmax 5.333e-08 ± 1.667e-09 mol s^-1 g^-1, concentration(unknown compound) 0.1 mg/ml, concentration(D-Methylphenidate) 4e-06 to 0.000256 M, kcat/Km(D-Methylphenidate) 35 ± 1.667 M^-1 s^-1, Km(D-Methylphenidate) 8.99e-05 ± 6.6e-06 M
  - H2O + D-Methylphenidate => Ritalinic acid + Methanol; tissue liver; rate law Michaelis-Menten; pH 7, 25 °C; concentration(D-Methylphenidate) 4e-06 to 0.000256 M, Km(D-Methylphenidate) 8e-05 ± 5.8e-06 M, kcat/Km(D-Methylphenidate) 38.33 ± 1.667 M^-1 s^-1, kcat 0.003 ± 0.0001667 s^-1, concentration(unknown compound) 0.1 mg/ml
  - D-Methylphenidate + H2O => Methanol + Ritalinic acid; tissue liver; rate law Michaelis-Menten; recombinant; pH 7, 25 °C; concentration(D-Methylphenidate) 4e-06 to 0.000256 M, kcat 0.002667 ± 0.0001667 s^-1, concentration(unknown compound) 0.1 mg/ml, kcat/Km(D-Methylphenidate) 21.67 ± 1.667 M^-1 s^-1, Km(D-Methylphenidate) 0.0001262 ± 1.2e-05 M
  - H2O + D-Methylphenidate => Methanol + Ritalinic acid; tissue liver; rate law Michaelis-Menten; recombinant; pH 7, 25 °C; concentration(unknown compound) 0.1 mg/ml, kcat/Km(D-Methylphenidate) 26.67 ± 1.667 M^-1 s^-1, concentration(D-Methylphenidate) 4e-06 to 0.000256 M, kcat 0.002833 ± 0.0001667 s^-1, Km(D-Methylphenidate) 0.0001104 ± 1.13e-05 M
Homo sapiens: carboxylesterase (EC 3.1.1.1), CES1 (P23141). Source: Two CES1 gene mutations lead to dysfunctional carboxylesterase 1 activity in man: clinical significance and molecular basis (PMID 18485328).
  - H2O + D-Methylphenidate => Methanol + Ritalinic acid; tissue blood; rate law Michaelis-Menten; recombinant; pH 7.4, 37 °C; Vmax/Km(D-Methylphenidate) 4.5e-06 l g^-1 s^-1, concentration(D-Methylphenidate) 2e-05 to 0.001 M, concentration(unknown compound) 0.5 mg/ml, Vmax 0.0001772 ± 2.96e-05 M, Km(D-Methylphenidate) 1.106e-08 ± 3.5e-09 mol s^-1 g^-1